Organism: Homo sapiens
Source: DisGeNet, disease

Members (2):
- CLCN5, PHEX

Category: Hypophosphatemic Rickets, X-Linked Recessive